Possible Mus musculus genes, matched automatically to the figure's text: oh, Mtor, Hnrnpa1

Caption: Chemical compounds targeting translation in GB. (A) Drugs targeting the eIF4E/eIF4G complex ( Left ) and the MAPK/ERK/p38/Mnk1 pathway ( Right ). (B) Drugs targeting the PI3K/AKT/mTOR pathway. (C) Silvestrol inhibits the eIF4A (4A) activity. (D) Compounds blocking the interaction between the hnRNP A1 protein with the Cyclin D1 and c-Myc IRES, thereby inhibiting IRES-dependent mRNA translation. (E) Quinupristin and Dalfopristin (Q/D) act synergistically to inhibit mitochondrial protein synthesis. These drugs bind to the mitoribosomal large subunit (green). MOM, mitochondrial outer membrane; IMS, Inter membrane space; MIM, Mitochondrial inner membrane; MM, mitochondrial matrix. Solid lines indicate a direct effect of the inhibitors on the translation machinery. Dashed lines indicate that the effect is not direct on the translation apparatus, but rather to the signaling cascades.
Paper: The dark side of mRNA translation and the translation machinery in glioblastoma. Angélica Montiel-Dávalos, et al. Front Cell Dev Biol. 2023;11:1086964. PMC10042294, F7
Pathway figure: Dark side of mRNA translation and the translation machinery in glioblastoma
